ATP6V1E1 (Homo sapiens): relations recorded in Recon X
Pathway Commons derived these pairs by rule from the database's reactions. Any PMIDs belong to those reactions, and may not test the pair.

ATP6V1E1 catalyses a step that follows the step catalysed by ABTB2 [PMID 1657986, 10224039, 12054464, 12628346]; AQP8 [PMID 10224039, 12628346, 15749715]; CA1 [PMID 120192, 234739, 1554744, 2169869, 3080418, 4994926 and 21 more]; CA12 [PMID 7574487, 10224039, 11101628, 11172051, 11676494, 12628346 and 1 more]; CA13 [PMID 120192, 234739, 1554744, 2169869, 3080418, 4994926 and 21 more]; CA2 [PMID 120192, 234739, 1554744, 2169869, 3080418, 4994926 and 21 more]; CA3 [PMID 120192, 234739, 1554744, 2169869, 3080418, 4994926 and 21 more]; CA4 [PMID 7574487, 10224039, 11101628, 11172051, 11676494, 12628346 and 1 more]; CA7 [PMID 120192, 234739, 1554744, 2169869, 3080418, 4994926 and 21 more]; CA9 [PMID 7574487, 10224039, 11101628, 11172051, 11676494, 12628346 and 1 more]; CAT [PMID 1657986, 10224039, 12054464, 12628346]; ITPA [PMID 10224039, 10727395, 12628346]; NME1 [PMID 9572882, 9916796, 9924799, 10224039, 10888887, 12628346 and 3 more]; NME1-NME2 [PMID 10224039, 12628346]; NME2 [PMID 9572882, 9916796, 9924799, 10224039, 10888887, 12628346 and 3 more]; NME3 [PMID 9572882, 9916796, 10224039, 10888887, 12628346, 18157129 and 2 more]; NME4 [PMID 9098850, 9572882, 9916796, 10224039, 10888887, 12628346 and 3 more]; NME5 [PMID 9572882, 9916796, 10224039, 10888887, 12628346, 18157129 and 2 more]; NME6 [PMID 9572882, 9916796, 10224039, 10888887, 12628346, 18157129 and 2 more]; NME7 [PMID 9572882, 9916796, 10224039, 10888887, 12628346, 18157129 and 2 more]; NUDT2 [PMID 7767787, 9479504, 10224039, 12628346]; PKLR [PMID 1896471, 2040271, 3126495, 10224039, 11960989, 12628346 and 5 more]; PKM [PMID 1896471, 2040271, 3126495, 10224039, 11960989, 12628346 and 5 more]; SGPL1 [PMID 1459, 8132483, 10224039, 12628346, 14598172, 18406340]; SLC25A19 [PMID 10224039, 11226231, 12628346].
ATP6V1E1 catalyses a step that follows the step catalysed by SLC25A4 [PMID 2648994, 5840415, 5857365, 9587671, 10224039, 11809823 and 4 more]; SLC5A1 [PMID 2490366, 8063771, 10224039, 11024018, 11034615, 12628346 and 1 more]; TMEM54 [PMID 10224039, 12628346].
ATP6V1E1 catalyses a step that precedes the step catalysed by AK1 [PMID 40615, 10224039, 11912132, 12628346, 17662945]; AK5 [PMID 9434148, 10224039, 12628346]; AK7 [PMID 10224039, 12628346]; GUK1 [PMID 177353, 211390, 6248551, 8663313, 10224039, 12628346 and 1 more]; MTAP [PMID 2543672, 3091600, 6785752, 10224039, 12628346, 16000004 and 2 more]; NME1 [PMID 9572882, 9916796, 9924799, 10224039, 10888887, 12628346 and 3 more]; NME1-NME2 [PMID 10224039, 12628346]; NME2 [PMID 9572882, 9916796, 9924799, 10224039, 10888887, 12628346 and 3 more]; NME3 [PMID 9572882, 9916796, 10224039, 10888887, 12628346, 18157129 and 2 more]; NME4 [PMID 9098850, 9572882, 9916796, 10224039, 10888887, 12628346 and 3 more]; NME5 [PMID 9572882, 9916796, 10224039, 10888887, 12628346, 18157129 and 2 more]; NME6 [PMID 9572882, 9916796, 10224039, 10888887, 12628346, 18157129 and 2 more]; NME7 [PMID 9572882, 9916796, 10224039, 10888887, 12628346, 18157129 and 2 more]; PKLR [PMID 1896471, 2040271, 3126495, 10224039, 11960989, 12628346 and 5 more]; PKM [PMID 1896471, 2040271, 3126495, 10224039, 11960989, 12628346 and 5 more]; PYGB [PMID 2667896, 3346228, 10224039, 10949035, 12628346, 17662945]; PYGL [PMID 2667896, 3346228, 10224039, 10949035, 12628346, 17662945]; PYGM [PMID 2667896, 3346228, 10224039, 10949035, 12628346, 17662945]; RRM1 [PMID 10224039, 12628346, 14729598]; RRM2 [PMID 10224039, 12628346, 14729598]; SGPL1 [PMID 1459, 8132483, 10224039, 12628346, 14598172, 18406340]; SLC25A4 [PMID 2648994, 5840415, 5857365, 9587671, 10224039, 11809823 and 4 more]; TMEM54 [PMID 10224039, 12628346].
ATP6V1E1 controls consumption of ATP(4-) [PMID 10224039, 12628346, 17662945]; water [PMID 10224039, 12628346, 17662945].
ATP6V1E1 controls production of ADP [PMID 10224039, 12628346]; hydrogenphosphate [PMID 10224039, 12628346, 17662945]; proton [PMID 10224039, 12628346].
ATP6V1E1 is in a complex with ATP6V0B; ATP6V0C; ATP6V0D1; ATP6V0E1; ATP6V1A; ATP6V1B1; ATP6V1B2; ATP6V1C1; ATP6V1C2; ATP6V1D; ATP6V1F; ATP6V1G1; ATP6V1G2; ATP6V1G3; ATP6V1H; TCIRG1.